Relations of Homo sapiens CFTR in PhosphoSitePlus, through Pathway Commons

CFTR has its phosphorylation controlled by CSNK2A1 [PMID 17289674, 21930781, 25330774, 30600261]; LMTK2 [PMID 1716180, 9385646, 11053017, 14602047, 16887929, 19095655 and 14 more]; PRKAA1 [PMID 1716180, 9385646, 11053017, 14602047, 15657296, 16887929 and 19 more]; PRKACA [PMID 1377674, 1716180, 7530719, 9385646, 11053017, 14602047 and 21 more]; PRKCA [PMID 1377674, 1716180, 9385646, 11053017, 12588899, 14602047 and 21 more]; SYK [PMID 21807898, 21930781].
CFTR has its state changed by PRKCA [PMID 1377674, 1716180, 9385646, 11053017, 12588899, 14602047 and 21 more].